PGM1 deficiency
KEGG variant 5236v1, Homo sapiens
Type: Loss of function
Gene: PGM1  phosphoglucomutase 1

## Variations
* mutations; OmimVar: 171900

## Networks
* N-Glycan biosynthesis (nt06015)

## Diseases
* Congenital disorders of glycosylation type I (H00118)

## References
* Tegtmeyer LC et al. Multiple phenotypes in phosphoglucomutase 1 deficiency. N Engl J Med 370:533-42 (2014) doi:10.1056/NEJMoa1206605
